3 reactions in ModelSEED biochemistry, ordered through shared intermediates.

1. rxn21180 | RXN-9191.c | S-Adenosyl-L-methionine + DMK-7 <=> S-Adenosyl-homocysteine + H+ + Menaquinone 7 | EC 2.1.1.163
2. rxn21343 | RXN-9190.c | H+ + 1-4-Dihydroxy-2-naphthoate + all-trans-Heptaprenyl diphosphate => CO2 + PPi + DMKH2-7 | EC 2.5.1.74
3. rxn22187 | RXN-11847.c | S-Adenosyl-L-methionine + DMKH2-7 <=> S-Adenosyl-homocysteine + H+ + MKH2-7 | EC 2.1.1.163

Name of this MetaCyc pathway: menaquinol-7 biosynthesis
Classes: Menaquinol Biosynthesis; Quinol and Quinone Biosynthesis; Cofactor, Prosthetic Group, Electron Carrier, and Vitamin Biosynthesis
Contained in: superpathway of menaquinol-7 biosynthesis